Achcar2012 - Glycolysis in bloodstream form T. brucei (BioModels BIOMD0000000428)

Organism: Trypanosoma brucei
Publication: PMID 22379410
Annotated as: GO:0006096

Achcar2012 - Glycolysis in bloodstream form T. brucei
Kinetic models of metabolism require quantitative knowledge of detailed kinetic parameters. However, the knowledge about these parameters is often uncertain. An analysis of the effect of parameter uncertainties on a particularly well defined example of a quantitative metablic model, the model of glycolysis in bloodstream form Trypanosoma brucei , has been presented here.
This model is described in the article:
Dynamic modelling under uncertainty: the case of Trypanosoma brucei energy metabolism.
Achcar F, Kerkhoven EJ; SilicoTryp Consortium, Bakker BM, Barrett MP, Breitling R.
PLoS Comput Biol. 2012 Jan; 8(1):e1002352.
Abstract:
Kinetic models of metabolism require detailed knowledge of kinetic parameters. However, due to measurement errors or lack of data this knowledge is often uncertain. The model of glycolysis in the parasitic protozoan Trypanosoma brucei is a particularly well analysed example of a quantitative metabolic model, but so far it has been studied with a fixed set of parameters only. Here we evaluate the effect of parameter uncertainty. In order to define probability distributions for each parameter, information about the experimental sources and confidence intervals for all parameters were collected. We created a wiki-based website dedicated to the detailed documentation of this information: the SilicoTryp wiki (http://silicotryp.ibls.gla.ac.uk/wiki/Glycolysis). Using information collected in the wiki, we then assigned probability distributions to all parameters of the model. This allowed us to sample sets of alternative models, accurately representing our degree of uncertainty. Some properties of the model, such as the repartition of the glycolytic flux between the glycerol and pyruvate producing branches, are robust to these uncertainties. However, our analysis also allowed us to identify fragilities of the model leading to the accumulation of 3-phosphoglycerate and/or pyruvate. The analysis of the control coefficients revealed the importance of taking into account the uncertainties about the parameters, as the ranking of the reactions can be greatly affected. This work will now form the basis for a comprehensive Bayesian analysis and extension of the model considering alternative topologies.

Compartments: cytosol (size 5.4549) GO:0005737; glycosome (size 0.2451) GO:0020015; default (size 1) GO:0005576

Species
- _2PGA_c: in cytosol; initial 0.1; PubChem 59
- ATP_g: in glycosome; initial 0.2405; CHEBI:15422
- ATP_c: in cytosol; initial 0.3417; CHEBI:15422
- Pyr_c: in cytosol; initial 10; CHEBI:32816
- DHAP_c: in cytosol; initial 2.23133; CHEBI:57642
- Pyr_e: in default; initial 0; fixed; CHEBI:32816
- Gly3P_c: in cytosol; initial 2.76867; CHEBI:17138
- DHAP_g: in glycosome; initial 8.48313; CHEBI:57642
- NAD_g: in glycosome; initial 2; CHEBI:13389
- Glc6P_g: in glycosome; initial 0.5; CHEBI:17665
- Fru16BP_g: in glycosome; initial 10; CHEBI:40595
- ADP_c: in cytosol; initial 1.3165; CHEBI:16761
- _3PGA_c: in cytosol; initial 0.1; CHEBI:17794
- Gly_g: in glycosome; initial 1; CHEBI:17754
- Fru6P_g: in glycosome; initial 0.5; CHEBI:15946
- Gly_e: in default; initial 0; fixed; CHEBI:17754
- _3PGA_g: in glycosome; initial 0.1; CHEBI:17794
- Gly_c: in cytosol; initial 1; CHEBI:17754
- Pi_g: in glycosome; initial 0; fixed; CHEBI:18367
- AMP_c: in cytosol; initial 2.2418; CHEBI:16027
- O2_c: in default; initial 1; fixed; CHEBI:26689
- GA3P_g: in glycosome; initial 2.5; CHEBI:17138
- Gly3P_g: in glycosome; initial 10.5169; CHEBI:17138
- ADP_g: in glycosome; initial 1.519; CHEBI:16761
- PEP_c: in cytosol; initial 1; CHEBI:44897
- AMP_g: in glycosome; initial 4.2405; CHEBI:16027
- _13BPGA_g: in glycosome; initial 0.5; PubChem 683
- Glc_c: in cytosol; initial 0.01; CHEBI:17234
- Glc_e: in default; initial 5; fixed; CHEBI:17234
- Glc_g: in glycosome; initial 0.01; CHEBI:17234
- NADH_g: in glycosome; initial 2; CHEBI:16908

Reactions
1. GlyT_g: Gly_g <=> Gly_c
   modifiers: Gly_g, Gly_c
   rate = mass_action_rev(GlyT_g_k, Gly_g, GlyT_g_k, Gly_c)
   with GlyT_g_k = 9000
   GO:0015758
2. PYK_c: PEP_c + ADP_c <=> Pyr_c + ATP_c
   modifiers: ADP_c, PEP_c, ATP_c
   rate = ADP_c * PYK_c_Vmax * (PEP_c / (PYK_c_KmPEP * (1 + ADP_c / PYK_c_KiADP + ATP_c / PYK_c_KiATP)))^PYK_c_n / (PYK_c_KmADP * (1 + ADP_c / PYK_c_KmADP) * (1 + (PEP_c / (PYK_c_KmPEP * (1 + ADP_c / PYK_c_KiADP + ATP_c / PYK_c_KiATP)))^PYK_c_n))
   with PYK_c_Vmax = 1020, PYK_c_KmPEP = 0.34, PYK_c_KiATP = 0.57, PYK_c_KiADP = 0.64, PYK_c_n = 2.5, PYK_c_KmADP = 0.114
   GO:0004743
3. GlyT_c: Gly_c <=> Gly_e
   modifiers: Gly_c, Gly_e
   rate = GlyT_c_k * (Gly_c - Gly_e) + GlyT_c_Vmax * (Gly_c - Gly_e) / (GlyT_c_KmGly * (1 + Gly_c / GlyT_c_KmGly) * (1 + Gly_e / GlyT_c_KmGly))
   with GlyT_c_Vmax = 85, GlyT_c_KmGly = 0.17, GlyT_c_k = 9
   GO:0015793
4. GlcT_g: Glc_c <=> Glc_g
   modifiers: Glc_c, Glc_g
   rate = mass_action_rev(GlcT_g_k, Glc_c, GlcT_g_k, Glc_g)
   with GlcT_g_k = 250000
   GO:0015758
5. PyrT_c: Pyr_c <=> Pyr_e
   modifier: Pyr_c
   rate = v1sub(PyrT_c_Vmax, Pyr_c, PyrT_c_KmPyr)
   with PyrT_c_Vmax = 200, PyrT_c_KmPyr = 1.96
   GO:0006848
6. GlcT_c: Glc_e <=> Glc_c
   modifiers: Glc_e, Glc_c
   rate = GlcT_c_Vmax * (Glc_e - Glc_c) / (Glc_e + Glc_c + GlcT_c_KmGlc + Glc_e * Glc_c * GlcT_c_alpha / GlcT_c_KmGlc)
   with GlcT_c_Vmax = 108.9, GlcT_c_KmGlc = 1, GlcT_c_alpha = 0.75
   GO:0015758
7. PFK_g: ATP_g + Fru6P_g <=> Fru16BP_g + ADP_g
   modifiers: ATP_g, Fru6P_g, Fru16BP_g
   rate = ATP_g * Fru6P_g * PFK_g_Vmax * PFK_g_Ki1 / (PFK_g_KmFru6P * PFK_g_KmATP * (1 + ATP_g / PFK_g_KmATP) * (Fru16BP_g + PFK_g_Ki1) * (1 + Fru6P_g / PFK_g_KmFru6P + Fru16BP_g / PFK_g_Ki2))
   with PFK_g_Vmax = 1708, PFK_g_Ki1 = 15.8, PFK_g_KmFru6P = 0.82, PFK_g_KmATP = 0.026, PFK_g_Ki2 = 10.7
   GO:0008443
8. ENO_c: _2PGA_c <=> PEP_c
   modifiers: _2PGA_c, PEP_c
   rate = v1sub1prod(ENO_c_Vmax, ENO_c_Keq, _2PGA_c, ENO_c_Km2PGA, PEP_c, ENO_c_KmPEP)
   with ENO_c_Vmax = 598, ENO_c_Keq = 6.7, ENO_c_Km2PGA = 0.054, ENO_c_KmPEP = 0.24
   GO:0004634
9. HXK_g: ATP_g + Glc_g <=> Glc6P_g + ADP_g
   modifiers: ATP_g, Glc_g, Glc6P_g, ADP_g
   rate = ATP_g * Glc_g * HXK_g_Vmax / (HXK_g_KmGlc * HXK_g_KmATP * (1 + Glc_g / HXK_g_KmGlc + Glc6P_g / HXK_g_KmGlc6P) * (1 + ATP_g / HXK_g_KmATP + ADP_g / HXK_g_KmADP))
   with HXK_g_Vmax = 1929, HXK_g_KmGlc = 0.1, HXK_g_KmATP = 0.116, HXK_g_KmADP = 0.126, HXK_g_KmGlc6P = 12
   GO:0004396
10. _3PGAT_g: _3PGA_g <=> _3PGA_c
   modifiers: _3PGA_g, _3PGA_c
   rate = mass_action_rev(_3PGAT_g_k, _3PGA_g, _3PGAT_g_k, _3PGA_c)
   with _3PGAT_g_k = 250
   GO:0006810
11. PGK_g: _13BPGA_g + ADP_g <=> _3PGA_g + ATP_g
   modifiers: _13BPGA_g, ADP_g, _3PGA_g, ATP_g
   rate = v2sub2prod(PGK_g_Vmax, PGK_g_Keq, _13BPGA_g, PGK_g_Km13BPGA, ADP_g, PGK_g_KmADP, _3PGA_g, PGK_g_Km3PGA, ATP_g, PGK_g_KmATP)
   with PGK_g_Vmax = 2862, PGK_g_Keq = 3332, PGK_g_Km13BPGA = 0.003, PGK_g_KmADP = 0.1, PGK_g_Km3PGA = 1.62, PGK_g_KmATP = 0.29
   GO:0004618
12. PGAM_c: _3PGA_c <=> _2PGA_c
   modifiers: _3PGA_c, _2PGA_c
   rate = v1sub1prod(PGAM_c_Vmax, PGAM_c_Keq, _3PGA_c, PGAM_c_Km3PGA, _2PGA_c, PGAM_c_Km2PGA)
   with PGAM_c_Vmax = 225, PGAM_c_Keq = 0.185, PGAM_c_Km3PGA = 0.15, PGAM_c_Km2PGA = 0.16
   GO:0004619
13. G3PDH_g: NADH_g + DHAP_g <=> Gly3P_g + NAD_g
   modifiers: DHAP_g, NADH_g, Gly3P_g, NAD_g
   rate = v2sub2prod(G3PDH_g_Vmax, G3PDH_g_Keq, DHAP_g, G3PDH_g_KmDHAP, NADH_g, G3PDH_g_KmNADH, Gly3P_g, G3PDH_g_KmGly3P, NAD_g, G3PDH_g_KmNAD)
   with G3PDH_g_Vmax = 465, G3PDH_g_Keq = 2857, G3PDH_g_KmDHAP = 0.1, G3PDH_g_KmNADH = 0.01, G3PDH_g_KmGly3P = 2, G3PDH_g_KmNAD = 0.4
   GO:0047952
14. ATPu_c: ATP_c <=> ADP_c
   modifiers: ATP_c, ADP_c
   rate = ATP_c * ATPu_c_k / ADP_c
   with ATPu_c_k = 50
15. GK_g: Gly3P_g + ADP_g <=> Gly_g + ATP_g
   modifiers: Gly3P_g, ADP_g, Gly_g, ATP_g
   rate = v2sub2prod(GK_g_Vmax, GK_g_Keq, Gly3P_g, GK_g_KmGly3P, ADP_g, GK_g_KmADP, Gly_g, GK_g_KmGly, ATP_g, GK_g_KmATP)
   with GK_g_Vmax = 200, GK_g_Keq = 0.0008, GK_g_KmGly3P = 3.83, GK_g_KmADP = 0.56, GK_g_KmGly = 0.44, GK_g_KmATP = 0.24
   GO:0004370
16. ALD_g: Fru16BP_g <=> GA3P_g + DHAP_g
   modifiers: ATP_g (lowers the rate), ADP_g (lowers the rate), AMP_g (lowers the rate), Fru16BP_g, GA3P_g, DHAP_g
   rate = Fru16BP_g * ALD_g_Vmax * (1 - GA3P_g * DHAP_g / (Fru16BP_g * ALD_g_Keq)) / (ALD_g_KmFru16BP * (1 + ATP_g / ALD_g_KiATP + ADP_g / ALD_g_KiADP + AMP_g / ALD_g_KiAMP) * (1 + GA3P_g / ALD_g_KmGA3P + DHAP_g / ALD_g_KmDHAP + Fru16BP_g / (ALD_g_KmFru16BP * (1 + ATP_g / ALD_g_KiATP + ADP_g / ALD_g_KiADP + AMP_g / ALD_g_KiAMP)) + GA3P_g * DHAP_g / (ALD_g_KmGA3P * ALD_g_KmDHAP) + Fru16BP_g * GA3P_g / (ALD_g_KmFru16BP * ALD_g_KiGA3P * (1 + ATP_g / ALD_g_KiATP + ADP_g / ALD_g_KiADP + AMP_g / ALD_g_KiAMP))))
   with ALD_g_Vmax = 560, ALD_g_KmFru16BP = 0.009, ALD_g_KiATP = 0.68, ALD_g_KiADP = 1.51, ALD_g_KiAMP = 3.65, ALD_g_Keq = 0.093, ALD_g_KmGA3P = 0.067, ALD_g_KmDHAP = 0.015, ALD_g_KiGA3P = 0.098
   GO:0097023
17. AK_c: 2 ADP_c <=> AMP_c + ATP_c
   modifiers: ADP_c, AMP_c, ATP_c
   rate = vAK(ADP_c, AMP_c, ATP_c, AK_c_k1, AK_c_k2)
   with AK_c_k1 = 442, AK_c_k2 = 1000
   GO:0004017
18. PGI_g: Glc6P_g <=> Fru6P_g
   modifiers: Glc6P_g, Fru6P_g
   rate = v1sub1prod(PGI_g_Vmax, PGI_g_Keq, Glc6P_g, PGI_g_KmGlc6P, Fru6P_g, PGI_g_KmFru6P)
   with PGI_g_Vmax = 1305, PGI_g_Keq = 0.3, PGI_g_KmGlc6P = 0.4, PGI_g_KmFru6P = 0.12
   GO:0004347
19. GAPDH_g: GA3P_g + NAD_g + Pi_g <=> NADH_g + _13BPGA_g
   modifiers: GA3P_g, NAD_g, _13BPGA_g, NADH_g
   rate = v2sub2prod(GAPDH_g_Vmax, GAPDH_g_Keq, GA3P_g, GAPDH_g_KmGA3P, NAD_g, GAPDH_g_KmNAD, _13BPGA_g, GAPDH_g_Km13BPGA, NADH_g, GAPDH_g_KmNADH)
   with GAPDH_g_Vmax = 720.9, GAPDH_g_Keq = 0.044, GAPDH_g_KmGA3P = 0.15, GAPDH_g_KmNAD = 0.45, GAPDH_g_Km13BPGA = 0.1, GAPDH_g_KmNADH = 0.02
   GO:0004365
20. AK_g: 2 ADP_g <=> AMP_g + ATP_g
   modifiers: ADP_g, AMP_g, ATP_g
   rate = vAK(ADP_g, AMP_g, ATP_g, AK_g_k1, AK_g_k2)
   with AK_g_k1 = 442, AK_g_k2 = 1000
   GO:0004017
21. GDA_g: Gly3P_g + DHAP_c <=> Gly3P_c + DHAP_g
   modifiers: Gly3P_g, DHAP_c, Gly3P_c, DHAP_g
   rate = Gly3P_g * DHAP_c * GDA_g_k - Gly3P_c * DHAP_g * GDA_g_k
   with GDA_g_k = 600
   GO:0015297
22. GPO_c: Gly3P_c <=> DHAP_c
   modifier: Gly3P_c
   rate = v1sub(GPO_c_Vmax, Gly3P_c, GPO_c_KmGly3P)
   with GPO_c_Vmax = 368, GPO_c_KmGly3P = 1.7
   GO:0004369
23. TPI_g: DHAP_g <=> GA3P_g
   modifiers: DHAP_g, GA3P_g
   rate = v1sub1prod(TPI_g_Vmax, TPI_g_Keq, DHAP_g, TPI_g_KmDHAP, GA3P_g, TPI_g_KmGA3P)
   with TPI_g_Vmax = 999.3, TPI_g_Keq = 0.045, TPI_g_KmDHAP = 1.2, TPI_g_KmGA3P = 0.25
   GO:0004807

Functions
- mass_action_rev(k1, S, k2, P) = k1 * S - k2 * P
- vAK(ADP, AMP, ATP, k1, k2) = k1 * ADP^2 - AMP * ATP * k2
- v1sub1prod(Vfmax, Keq, S, Ks, P, Kp) = Vfmax * S * (1 - P / (Keq * S)) / (Ks * (1 + S / Ks + P / Kp))
- v1sub(Vfmax, S, Ks) = Vfmax * S / (Ks * (1 + S / Ks))
- v2sub2prod(Vfmax, Keq, S1, Ks1, S2, Ks2, P1, Kp1, P2, Kp2) = Vfmax * S1 * S2 * (1 - P1 * P2 / (Keq * S1 * S2)) / (Ks1 * Ks2 * (1 + S2 / Ks2 + P2 / Kp2) * (1 + S1 / Ks1 + P1 / Kp1))